Reaction catalysed:
- Hydrolysis of (1->6)-beta-D-galactosidic linkages in arabinogalactan proteins and (1->3):(1->6)-beta-galactans to yield (1->6)-beta-galactobiose as the final product

Swiss-Prot proteins (1 in 1 organisms):
- Bifidobacterium longum subsp. longum (strain ATCC 15707 / DSM 20219 / JCM 1217 / NCTC 11818 / E194b): bl1,6Gal (A0A401ETL2)

This is EC 3.2.1.213, galactan exo-1,6-beta-galactobiohydrolase (non-reducing end).
Other names: exo-beta-1,6-galactobiohydrolase
Class: Hydrolases (EC 3.-.-.-) > Glycosylases (EC 3.2.-.-) > Glycosidases, i.e. enzymes hydrolyzing O- and S-glycosyl compounds (EC 3.2.1.-)
Comments:
- The enzyme, characterized from the bacterium Bifidobacterium longum, specifically hydrolyzes (1->6)-beta-galactobiose from the non-reducing terminal of (1->6)-beta-D-galactooligosaccharides with a degree of polymerization (DP) of 3 or higher, using an exo mode of action.
- The enzyme cannot hydrolyze alpha-L-arabinofuranosylated (1->6)-beta-galactans (as found in arabinogalactans) and does not act on (1->3)-beta-D- or (1->4)-beta-D-galactans. cf. EC 3.2.1.164.
